Impaired gustatory nerve leads to dysgeusia
Key event relationship 2296, AOP-Wiki
Upstream event: Impaired gustatory nerve
Downstream event: dysgeusia

Part of:
- Binding of viral S-glycoprotein to ACE2 receptor leading to dysgeusia (AOP 381)